MNXR167671: reaction in the MetaNetX namespace

Reaction: (3R)-hydroxy-(18Z,21Z,24Z,27Z,30Z,33Z)-hexatriacontahexaenoyl-CoA (MNXM146003) + NADP(+) (MNXM5) = 3-oxo-(18Z,21Z,24Z,27Z,30Z,33Z)-hexatriacontahexaenoyl-CoA (MNXM146096) + H(+) (MNXM1) + NADPH (MNXM738702)
Mass and charge balanced.

The same reaction in each source database:
- Rhea 39635: 3-oxo-(18Z,21Z,24Z,27Z,30Z,33Z)-hexatriacontahexaenoyl-CoA + NADPH + H(+) = (3R)-hydroxy-(18Z,21Z,24Z,27Z,30Z,33Z)-hexatriacontahexaenoyl-CoA + NADP(+)
